Source: MiMeDB, the Microbial Metabolites Database

## Reactions (main precursor => main product)
4-Nitrophenol => 4-Nitrophenyl sulfate; enzyme: sulfotransferase family, cytosolic, 1A, phenol-preferring, member 1; type: 4-nitrophenol sulfotransferase; found in 1 microbe; source VMH

Subsystem: Cytochrome metabolism